MNXR106440: N-carbamyl-L-glutamate amidohydrolase

Reaction: CO2 + NH4(+) + L-glutamate = 2 H(+) + N-carbamoyl-L-glutamate + H2O
Mass and charge balanced.
Compounds:
- CO2 (MNXM13; chebi:16526), CO2, charge 0, SMILES O=C=O
- NH4(+) (MNXM729302; chebi:28938), H4N, charge 1, SMILES [H][N+]([H])([H])[H]
- L-glutamate (MNXM741173; chebi:29985), C5H8NO4, charge -1, SMILES [NH3+][C@@H](CCC(=O)[O-])C(=O)[O-]
- H(+) (MNXM1; mnx:PROTON), H, charge 1, SMILES [H+]
- N-carbamoyl-L-glutamate (MNXM5237; chebi:229697), C6H8N2O5, charge -2, SMILES NC(=O)N[C@@H](CCC(=O)[O-])C(=O)[O-]
- H2O (WATER; mnx:WATER), H2O, charge 0, SMILES [H]O[H]
EC numbers: 3.5.1.87 (N-carbamoyl-L-amino-acid hydrolase)

The same reaction in each source database:
- KEGG R00254 (N-carbamyl-L-glutamate amidohydrolase): L-Glutamate + Ammonia + CO2 <=> N-Carbamyl-L-glutamate + H2O
- Rhea 84011: N-carbamoyl-L-glutamate + H2O + 2 H(+) = L-glutamate + NH4(+) + CO2
- ModelSEED rxn00188 (N-carbamyl-L-glutamate amidohydrolase; R00254): CO2 + NH3 + L-Glutamate = H2O + 2 H+ + N-Carbamyl-L-glutamate
